(Gal)3 (GlcNAc)5 (Man)3 (Neu5Ac)3
KEGG glycan G05328

Properties
* Mass: 2880.6
* Composition: (Gal)3 (GlcNAc)5 (Man)3 (Neu5Ac)3

Cross-references
* CCSD
* GlyTouCan: G19537TS
* JCGGDB: JCGG-STR011584
